Adenosylcobalamin biosynthesis in Nocardia farcinica (strain IFM 10152)

Class: Cofactor biosynthesis

Member: Cobyric acid synthase, gene cobQ (NFA_40880), UniProt Q5YSA4
  Function: Catalyzes amidations at positions B, D, E, and G on adenosylcobyrinic A,C-diamide. NH(2) groups are provided by glutamine, and one molecule of ATP is hydrogenolyzed for each amidation.
  Evidence for the pathway: by sequence model
